Reaction: Carbamoyl phosphate + Spermidine <-> Phosphate + N-Carbamoylspermidine (SABIO-RK)

Enterococcus faecalis: putrescine carbamoyltransferase (EC 2.1.3.6), ptcA (Q837U7). Source: Structure and properties of the putrescine carbamoyltransferase of Streptococcus faecalis (PMID 116850).
  Spermidine + Carbamoyl phosphate => Phosphate + N-Carbamoylspermidine; rate law Michaelis-Menten; pH 7, 37 °C; Vmax 0.0002457 mol s^-1 g^-1, concentration(Carbamoyl phosphate) 1.25e-06 M, Km(Spermidine) 0.0197 M
Enterococcus faecalis: putrescine carbamoyltransferase (EC 2.1.3.6), ptcA (Q837U7). Source: Putrescine carbamoyltransferase (Streptococcus faecalis) (PMID 6413820).
  Spermidine + Carbamoyl phosphate => N-Carbamoylspermidine + Phosphate; pH 7, 37 °C; Km(Spermidine) 0.0197 M, concentration(Carbamoyl phosphate) 0.01 M, concentration(unknown compound) 5 to 10 mg/ml